Organism: Geobacter sulfurreducens (strain ATCC 51573 / DSM 12127 / PCA)

Sub-pathway: (R)-pantoate from 3-methyl-2-oxobutanoate
Step 1 of 2: 3-methyl-2-oxobutanoate hydroxymethyltransferase, gene panB (GSU1705), UniProt Q74CG8, EC 2.1.2.11
  (6R)-5,10-methylene-5,6,7,8-tetrahydrofolate + 3-methyl-2-oxobutanoate + H2O = 2-dehydropantoate + (6S)-5,6,7,8-tetrahydrofolate [RHEA:11824]
  Cofactors: Mg(2+)
  Location: Cytoplasm
  Function: Catalyzes the reversible reaction in which hydroxymethyl group from 5,10-methylenetetrahydrofolate is transferred onto alpha-ketoisovalerate to form ketopantoate.
  Evidence for the pathway: by sequence model

Sub-pathway: (R)-pantothenate from (R)-pantoate and beta-alanine
Step 1 of 1: Pantothenate synthetase, gene panC (GSU1706), UniProt Q74CG7, EC 6.3.2.1
  (R)-pantoate + beta-alanine + ATP = (R)-pantothenate + AMP + diphosphate + H(+) [RHEA:10912]
  Location: Cytoplasm
  Evidence for the pathway: by sequence model

Pathway: (R)-pantothenate biosynthesis (cofactor biosynthesis) in Geobacter sulfurreducens (strain ATCC 51573 / DSM 12127 / PCA).
